compound 1 [PMID: 8496942]
Type: synthetic organic

Targets:
- squalene synthase [Fdft1] (inhibitor, inhibition; pIC50 7.0; rat; PMID 8496942)
- squalene synthase [Fdft1] (inhibitor, inhibition; pIC50 5.2; rat; PMID 8496942)